OR4F21 (Homo sapiens): relations recorded in Comparative Toxicogenomics Database

OR4F21 is affected by cadmium atom [PMID 24376830]; hydrogen peroxide [PMID 34581912]; malathion [PMID 37047231]; sunitinib [PMID 31533062].